MNXR150220: 2'-deoxyribonucleoside-diphosphate:trypanothione-disulfide 2'-oxidoreductase

Reaction: trypanothione disulfide + a 2'-deoxyribonucleoside 5'-diphosphate + H2O = trypanothione + Ribonucleoside diphosphate
Not balanced or not checked.
Compounds:
- trypanothione disulfide (MNXM1102251; chebi:58661), C27H48N9O10S2, charge 1, SMILES [NH3+][C@@H](CCC(=O)N[C@H]1CSSC[C@H](NC(=O)CC[C@H]([NH3+])C(=O)[O-])C(=O)NCC(=O)NCCC[NH2+]CCCCNC(=O)CNC1=O)C(=O)[O-]
- a 2'-deoxyribonucleoside 5'-diphosphate (MNXM732586; chebi:73316), C5H8O9P2*, charge -3, SMILES [*][C@H]1C[C@H](O)[C@@H](COP(=O)([O-])OP(=O)([O-])[O-])O1
- H2O (WATER; mnx:WATER), H2O, charge 0, SMILES [H]O[H]
- trypanothione (MNXM1596; chebi:58290), C27H50N9O10S2, charge 1, SMILES [NH3+][C@@H](CCC(=O)N[C@@H](CS)C(=O)NCC(=O)NCCCC[NH2+]CCCNC(=O)CNC(=O)[C@H](CS)NC(=O)CC[C@H]([NH3+])C(=O)[O-])C(=O)[O-]
- Ribonucleoside diphosphate (MNXM735703; keggC:C03723), C5H11O10P2*, charge 0, SMILES [*][C@@H]1O[C@H](COP(=O)(O)OP(=O)(O)O)[C@@H](O)[C@H]1O
EC numbers: 1.17.4.1 (ribonucleoside-diphosphate reductase)

The same reaction in each source database:
- KEGG R08364 (2'-deoxyribonucleoside-diphosphate:trypanothione-disulfide 2'-oxidoreductase): 2'-Deoxyribonucleoside diphosphate + Trypanothione disulfide + H2O <=> Ribonucleoside diphosphate + Trypanothione
